OR7C1: pathway-derived functional interactions
Reactome functional interaction network. Organism: Homo sapiens.

OR7C1 is functionally linked, without direction, to [same complex, shared input] GNAL, GNB1, GNG13.